Pathway: ethanolamine degradation
Organism: Pseudomonas syringae pv. tomato (strain ATCC BAA-871 / DC3000)

Class: Amine and polyamine degradation

Member: Ethanolamine ammonia-lyase small subunit, gene eutC (PSPTO_0726), UniProt Q889M3, EC 4.3.1.7
  ethanolamine = acetaldehyde + NH4(+) [RHEA:15313]
  Cofactors: adenosylcob(III)alamin
  Location: Bacterial microcompartment
  Function: Catalyzes the deamination of various vicinal amino-alcohols to oxo compounds. Allows this organism to utilize ethanolamine as the sole source of nitrogen and carbon in the presence of external vitamin B12.
  Evidence for the pathway: by sequence model
